Organism: Escherichia coli (strain ATCC 8739 / DSM 1576 / NBRC 3972 / NCIMB 8545 / WDCM 00012 / Crooks)

Sub-pathway: D-glyceraldehyde 3-phosphate and pyruvate from D-galactonate
Step 1 of 3: D-galactonate dehydratase, gene dgoD (EcolC_0011), UniProt B1IYQ2, EC 4.2.1.6
  D-galactonate = 2-dehydro-3-deoxy-D-galactonate + H2O [RHEA:18649]
  Cofactors: Mg(2+)
  Function: Catalyzes the dehydration of D-galactonate to 2-keto-3-deoxy-D-galactonate.
  Evidence for the pathway: by sequence model

Pathway: D-galactonate degradation (carbohydrate acid metabolism) in Escherichia coli (strain ATCC 8739 / DSM 1576 / NBRC 3972 / NCIMB 8545 / WDCM 00012 / Crooks).
